tRNA processing in the nucleus

Organism: Homo sapiens
Source: Reactome R-HSA-6784531; GO: tRNA processing (GO:0008033)

Genes encoding transfer RNAs are transcribed in the nucleus by RNA polymerase III. (Distinct processes of transcription and processing also occur in mitochondria.) The initial transcripts, pre-tRNAs, contain extra nucleotides at the 5' end and 3' end. 6.3% (32 of 509) of human tRNAs also contain introns, which are located in the anticodon loop, 3' to the anticodon. The additional nucleotides are removed and a non-templated CCA sequence is added to the resulting 3' terminus by processing reactions in the nucleus and cytosol (reviewed in Nakanishi and Nureki 2005, Phizicky and Hopper 2010).
The order of processing and nucleotide modification events may be different for different tRNAs and its analysis is complicated by a retrograde transport mechanism that can import tRNAs from the cytosol back to the nucleus (retrograde movement, Shaheen and Hopper 2005, reviewed in Phizicky 2005). Generally, the 5' leader of the pre-tRNA is removed first by endonucleolytic cleavage by the RNase P ribonucleoprotein complex, which contains a catalytic RNA (RNA H1 in humans) and at least 10 protein subunits (reviewed in Jarrous 2002, Xiao et al. 2002, Jarrous and Gopalan 2010).
The 3' trailer is then removed by RNase Z activity, a single protein in humans (reviewed in Maraia and Lamichhane 2011). ELAC2 is a RNase Z found in both nucleus and mitochondria. ELAC1 is found in the cytosol and may also act as an RNase Z. Human tRNA genes do not encode the universal acceptor 3' terminus CCA, instead it is added post-transcriptionally by TRNT1, an unusual polymerase that requires no nucleic acid template (reviewed in Xiong and Steitz 2006, Hou 2010, Tomita and Yamashita 2014).
In humans introns are spliced from intron-containing tRNAs in the nucleus by a two step mechanism that is distinct from mRNA splicing (reviewed in Popow et al. 2012, Lopes et al. 2015). The TSEN complex first cleaves 5' and 3' to the intron, generating a 2'3' cyclic phosphate on the 5' exon and a 5' hydroxyl group on the 3' exon. These two ends are ligated by a complex containing at least 6 proteins in a single reaction that both hydrolyzes the 2' phosphate bond and joins the 3' phosphate to the 5' hydroxyl. (In yeast the ligation and the hydrolysis of the 2' phosphate are separate reactions. The splicing reactions in yeast occur in the cytosol at the mitochondrial outer membrane.)
Mature transfer RNAs contain a large number of modified nucleotide residues that are produced by post-transcriptional modification reactions (reviewed in Li and Mason 2014). Depending on the specific tRNA these reactions may occur before or after splicing and before or after export from the nucleus to the cytosol.
References, PMID: 20101632, 11871657, 21572561, 12045094, 25755220, 20810645, 15879697, 20716516, 24596576, 16040803, 24898039, 16364630, 16061803, 22426497

Part of: tRNA processing

Steps in order:

Step 1. RNase P cleaves the 5' end of pre-tRNA
Reaction: pre-tRNA => 5' cleaved pre-tRNA
Compartment: nucleoplasm
Enzyme or catalyst: RNase P, ribonuclease P activity (EC 3.1.26.5)
The RNase P RNA-protein complex located in the nucleus endonucleolytically cleaves near the 5' end of pre-tRNAs, generating the mature 5' end (Ferrari et al. 1980, Bartkiewicz et al. 1989, Jiang et al. 2001, Reiner et al. 2011, reviewed in Jarrous 2002). The site of cleavage is determined by the length of the helices in the acceptor and T stems of the tRNA (Yuan and Altman 1995). Human cells contain distinct nuclear and mitochondrial RNase P activities (Rossmanith et al. 1995), with nuclear RNase P localized in the nucleolus (Jarrous et al. 1999). The nuclear RNase P is similar to bacterial enzymes in having a catalytic RNA component. The mitochondrial RNase P is unusual in containing only protein subunits (Holzmann et al. 2008).
Where:
  pre-tRNA = any of pre-tRNA (intron-containing), pre-tRNA (intronless)
  5' cleaved pre-tRNA = any of 5' cleaved pre-tRNA (intron-containing), 5' cleaved pre-tRNA (intronless)
  RNase P = complex of POP7, RPP30, RPP14, POP4, POP5, RPP38, RPP25, RPP40, POP1, H1 RNA (RPPH1), RPP21
References, PMID: 10444065, 11455963, 11871657, 2470644, 7759547, 21450806, 18984158, 7828588, 6930639
Follows, from another pathway: RNA Polymerase III Termination and release of transcribed RNA (in RNA Polymerase III Abortive And Retractive Initiation)
Next: step 2

Step 2. ELAC2 cleaves the 3' end of pre-tRNA
Reaction: 5' cleaved pre-tRNA => 5',3' cleaved pre-tRNA
Compartment: nucleoplasm
Enzyme or catalyst: ELAC2, tRNA-specific ribonuclease activity
ELAC2, a RNaseZ activity in humans, endonucleolytically cleaves pre-tRNAs near the 3' end, generating a 3' hydroxyl group to which the nucleotides CCA will be polymerized (Takaku et al. 2004, Yan et al. 2006, Elbarbary et al. 2008). ELAC2 is located in both the nucleus and mitochondria (Brzezniak et al. 2011). ELAC1, a homologue of ELAC2, is located in the cytosol (Rossmanith 2011) and cleaves 3' ends of tRNAs in vitro (Takaku et al. 2003).
Where:
  5',3' cleaved pre-tRNA = any of 5' cleaved, 3' cleaved pre-tRNA (intron-containing), 5' cleaved, 3' cleaved pre-tRNA (intronless)
References, PMID: 21593607, 12711671, 18809514, 16361254, 15317868, 21559454
Next: step 3

Step 3. TRNT1 polymerizes CCA at the 3' end of pre-tRNA
Reaction: 2 CTP + ATP + 5',3' cleaved pre-tRNA => 3 PPi + Cleaved tRNA with 3' CCA
Compartment: nucleoplasm
Enzyme or catalyst: TRNT1, 5'-3' RNA polymerase activity
TRNT1 (CCA-adding enzyme) polymerizes the non-templated nucleotides CCA onto the 3' end (acceptor arm) of tRNAs (Reichert et al. 2001, Lizano et al. 2007, Lizano et al. 2008). In contrast to some eubacterial tRNA genes, eukaryotic tRNA genes do not encode CCA at the 3' end. The added CCA sequence is determined by the structural properties of the TRNT1 protein itself rather than by any nucleic acid template (Augustin et al. 2003, Ernst et al. 2015, Kuhn et al. 2015, see also the structure of the bacterial enzyme in Li et al. 2002). After polymerization of a single CCA motif, conformational change of the enzyme ejects the tRNA before additional nucleotides can be polymerized (Kuhn et al. 2015). Aberrant RNA with two CCA motifs is targeted for destruction.
Where:
  Cleaved tRNA with 3' CCA = any of Cleaved pre-tRNA (intron-containing) with 3' CCA, Cleaved pre-tRNA (intronless) with 3' CCA
References, PMID: 12526808, 12729736, 25849199, 11727826, 25640237, 17204286, 18226598
Next: step 4, step 6
Leads on, in another pathway, to: PUS1 isoform 2 isomerizes uridine residues to pseudouridine residues in the anticodon stems of tRNAs (in tRNA modification in the nucleus and cytosol); TRMT10A methylates guanosine-9 in tRNA (in tRNA modification in the nucleus and cytosol); NSUN2 methylates cytidine-40, cytidine-48, cytidine-49, cytidine-50 of tRNA(GLY)(GCC) (in tRNA modification in the nucleus and cytosol); PUS3 isomerizes uridine-39 to pseudouridine-39 in tRNA (in tRNA modification in the nucleus and cytosol); TRMT6:TRMT61A methylate adenosine yielding 1-methyladenosine at nucleotide 58 of tRNA(Met) (in tRNA modification in the nucleus and cytosol); NSUN6 methylates cytidine-72 in tRNA(Cys) and tRNA(Thr) (in tRNA modification in the nucleus and cytosol); TRDMT1 (DNMT2) methylates cytidine-38 of tRNA(Asp) (in tRNA modification in the nucleus and cytosol); METTL1:WDR4 methylates guanosine-46 of tRNA(Phe) yielding 7-methylguanosine-46 (in tRNA modification in the nucleus and cytosol); NSUN2 methylates cytidine-34, cytidine-48 of unspliced tRNA(Leu)(CAA) (in tRNA modification in the nucleus and cytosol); ADAT1 deaminates adenosine-37 in tRNA(Ala) (in tRNA modification in the nucleus and cytosol); KEOPS (EKC) complex threonylcarbamoylates A37 of tRNAs (in tRNA modification in the nucleus and cytosol); TRMT1 (hTRM1) dimethylates guanosine-26 of tRNA(Tyr) (in tRNA modification in the nucleus and cytosol); PUS7 isomerizes uridine to pseudouridine in tRNAs (in tRNA modification in the nucleus and cytosol); NSUN2 methylates cytidine-48 and cytidine-49 of tRNA(Asp)(GUC) (in tRNA modification in the nucleus and cytosol)

Step 4. TSEN complex cleaves the intron from pre-tRNA
Reaction: Cleaved pre-tRNA (intron-containing) with 3' CCA => 3' tRNA exon with 5' hydroxyl + 5' tRNA exon with 2',3' cyclic phosphate + tRNA intron
Compartment: nucleoplasm
Enzyme or catalyst: TSEN complex, tRNA-specific ribonuclease activity
The TSEN complex endonucleolytically cleaves 5' and 3' of introns in tRNAs, leaving a 2',3' cyclic phosphate on the 5' exon and a 5' hydroxyl on the 3' exon (Paushkin et al. 2004, Trotta et al. 2006).
Where:
  TSEN complex = complex of TSEN2, TSEN15, CLP1, CPSF1, TSEN54, TSEN34, CPSF4, CSTF2
References, PMID: 16710424, 15109492
Next: step 5

Step 5. tRNA ligase complex ligates tRNA exons
Reaction: 3' tRNA exon with 5' hydroxyl + 5' tRNA exon with 2',3' cyclic phosphate + ATP => PPi + Spliced tRNA with 3' CCA + AMP
Compartment: nucleoplasm
Enzyme or catalyst: tRNA ligase complex, RNA ligase (ATP) activity (EC 6.5.1.3)
The RNA ligase complex ligates tRNA exons yielding intact, spliced tRNAs (Popow et al. 2011, Popow et al. 2014). The reaction apparently occurs in one step with no residual 2' phosphate that requires removal, as in yeast.
Where:
  tRNA ligase complex = complex of ZBTB8OS (TSLIG1), RTCB, C14orf166 (RTRAF), DDX1, C2orf49 (TSLIG2), FAM98B (TSLIG3B)
References, PMID: 21311021, 24870230
Next: step 6

Step 6. Processed tRNA binds XPOT and RAN:GTP
Reaction: Ran-GTP + processed tRNA + XPOT => tRNA:XPOT:RAN:GTP
Compartment: nucleoplasm
XPOT binds processed tRNA together with RAN:GTP in the nucleus (Arts et al. 1998, Kutay et al. 1998, Li and Sprinzl 2006).
Where:
  Ran-GTP = complex of RAN, GTP
  processed tRNA = any of Cleaved pre-tRNA (intronless) with 3' CCA, Spliced tRNA with 3' CCA
  tRNA:XPOT:RAN:GTP = complex of Ran-GTP, XPOT, processed tRNA
References, PMID: 9512417, 17224653, 9660920
Next: step 7

Step 7. tRNA:XPOT:RAN:GTP translocates from the nucleus to the cytosol
Reaction: tRNA:XPOT:RAN:GTP [nucleoplasm] => RAN:GDP [cytosol] + XPOT [cytosol] + Pi [cytosol] + processed tRNA [cytosol]
Enzyme or catalyst: Nuclear Pore Complex (NPC) [nuclear envelope], structural constituent of nuclear pore
The nuclear export receptor XPOT (Exportin-t) interacts with both tRNA (Li and Sprinzl 2006) and RAN:GTP and the complex is translocated from the nucleus to the cytosol through the nuclear pore (Arts et al. 1998, Kutay et al. 1998, Kuersten et al. 2002, reviewed in Leisegang et al. 2012). RAN:GTP-dependent interactions of XPOT with components of the nuclear pore may increase the efficiency of the transport cycle (Kuersten et al. 2002).
Where:
  RAN:GDP = complex of RAN, GDP
  Nuclear Pore Complex (NPC) = complex of 16 NUP210, 32 Nup107-160 complex, 32 Nup62 Complex, 32 Nup93 complex, 16 Tpr, 16 POM121, 32 Nup50, 8 Nup153, 8 AAAS(1-546), 8 Nup214, 48 RAE1, 8 NUP98, 16 Nup188, 8 RANBP2, 16 NUPL2 (NUP42), 32 NDC1, 32 Nup88, 16 SEH1L-2
  Nup107-160 complex = complex of Nup107, SEC13, NUP98-5, Nup37, Nup133, SEH1L-1, Nup85, Nup160, Nup43
  Nup62 Complex = complex of Nup62, Nup54, NUP58
  NUP58 = any of NUP58-1, NUP58-2
  Nup93 complex = complex of Nup93, NUP35, Nup205, Nup155
  POM121 = any of POM121, POM121C
  NUP98 = any of NUP98-4, NUP98-3
References, PMID: 9512417, 17224653, 22944664, 12138183, 9660920
Leads on, in another pathway, to: TRIT1 transfers dimethylallyl group to adenosine-37 of tRNAs (in tRNA modification in the nucleus and cytosol); NSUN6 methylates cytidine-72 in tRNA(Cys) and tRNA(Thr) (in tRNA modification in the nucleus and cytosol); QTRT1:QTRTD1 exchanges guanine for queuine at guanosine-34 of tRNA(Asn),tRNA(Asp),tRNA(His),tRNA(Tyr) yielding queuosine-34 tRNA(Asn),tRNA(Asp),tRNA(His),tRNA(Tyr) (in tRNA modification in the nucleus and cytosol); THG1L transfers GMP to 5' end of tRNA(His) (in tRNA modification in the nucleus and cytosol); CTU1:CTU2:URM1 thiolates uridine-34 in tRNAs (in tRNA modification in the nucleus and cytosol); ALKBH8 methylates 5-carboxymethyluridine-34 in tRNA(Arg) and tRNA(Glu) yielding 5-methoxycarbonylmethyluridine-34 (in tRNA modification in the nucleus and cytosol); CDKAL1:4Fe-4S methylthiolates N6-threonylcarbamoyladenosine-37 in tRNA yielding 2-methylthio-N6-threonylcarbamoyladenosine-37 (in tRNA modification in the nucleus and cytosol); TRMT44 2'-O-methylates uridine-44 in tRNA(Ser) (in tRNA modification in the nucleus and cytosol); TRMT11:TRMT112 methylates guanosine-10 in tRNA (in tRNA modification in the nucleus and cytosol); DUS2:EPRS reduces uridine to dihydrouridine in tRNAs (in tRNA modification in the nucleus and cytosol)

Participating genes (59): AAAS, CLP1, CPSF1, CPSF4, CSTF2, DDX1, ELAC2, NDC1, NUP107, NUP133, NUP153, NUP155, NUP160, NUP188, NUP205, NUP210, NUP214, NUP35, NUP37, NUP42, NUP43, NUP50, NUP54, NUP58, NUP62, NUP85, NUP88, NUP93, NUP98, POM121, POM121C, POP1, POP4, POP5, POP7, RAE1, RAN, RANBP2, RPP14, RPP21, RPP25, RPP30, RPP38, RPP40, RPPH1, RTCB, RTRAF, SEC13, SEH1L, TPR, TRNT1, TSEN15, TSEN2, TSEN34, TSEN54, TSLIG1, TSLIG2, TSLIG3B, XPOT